tyrphostin A9
Homo sapiens, Comparative Toxicogenomics Database, MeSH C406122

Interactions in context:
- tyrphostin A9 inhibits the reaction [S100A4 protein results in increased phosphorylation of MAPK1 protein] (PMID 16948116)
- tyrphostin A9 inhibits the reaction [S100A4 protein results in increased phosphorylation of MAPK3 protein] (PMID 16948116)
- tyrphostin A9 inhibits the reaction [S100A4 protein results in increased phosphorylation of MAPK8 protein] (PMID 16948116)
- tyrphostin A9 inhibits the reaction [S100A4 protein results in increased phosphorylation of MAPK9 protein] (PMID 16948116)
- tyrphostin A9 inhibits the reaction [S100A4 protein results in increased expression of MMP13 protein] (PMID 16948116)
- tyrphostin A9 inhibits the reaction [S100A4 protein results in increased phosphorylation of PTK2B protein] (PMID 16948116)
- tyrphostin A9 inhibits the reaction [S100A4 protein results in increased phosphorylation of RELA protein] (PMID 16948116)

Effects on cell and tissue processes:
- tyrphostin A9 inhibits the reaction [Thapsigargin results in increased manganese ion transmembrane transport], in Jurkat Cells (PMID 8759727)
- tyrphostin A9 inhibits the reaction [Ionomycin results in increased positive regulation of cytosolic calcium ion concentration], in Jurkat Cells (PMID 8759727)
- tyrphostin A9 inhibits the reaction [Thapsigargin results in increased positive regulation of cytosolic calcium ion concentration], in Jurkat Cells (PMID 8759727)
- tyrphostin A9 results in decreased positive regulation of cytosolic calcium ion concentration, in Jurkat Cells (PMID 8759727)
- tyrphostin A9 inhibits the reaction [Thapsigargin results in increased positive regulation of peptidyl-tyrosine phosphorylation], in Jurkat Cells (PMID 8759727)
- tyrphostin A9 inhibits the reaction [Thapsigargin results in increased store-operated calcium entry], in Jurkat Cells (PMID 8759727)
